Organism: Escherichia coli K-12 MG1655
EC: 3.4.21.53
General function: response to heat
Specific function: ATP-dependent serine protease that mediates the selective degradation of mutant and abnormal proteins as well as certain short-lived regulatory proteins, including some antitoxins. Required for cellular homeostasis and for survival from DNA damage and developmental changes induced by stress. Degrades polypeptides processively to yield small peptide fragments that are 5 to 10 amino acids long. Binds to DNA in a double-stranded, site-specific manner. Endogenous substrates include the regulatory proteins RcsA and SulA, the transcriptional activator SoxS, UmuD and antitoxins CcdA, HipB and MazE (PubMed:8022284, PubMed:16460757, PubMed:22720069, PubMed:24375411). Its overproduction specifically inhibits translation through at least two different pathways, one of them being the YoeB-YefM toxin-antitoxin system (PubMed:15009896).

Gene Ontology:
Function: ATP binding; ATP-dependent peptidase activity; ATPase activity; cellular response to stress; cytoplasm; DNA binding; misfolded or incompletely synthesized protein catabolic process; peptidase activity; proteolysis; response to heat; sequence-specific DNA binding; serine-type endopeptidase activity

Protein: Lon protease (lon, b0439, UniProt P0A9M0)